MNXR114614: beta-N-acetylhexosaminidase

Reaction: N-acetyl-D-glucosamine + G10665 = G13056 + H2O
Not balanced or not checked.
EC numbers: 3.2.1.52 (beta-N-acetylhexosaminidase)

The same reaction in each source database:
- KEGG R11316: G13056 + H2O <=> N-Acetyl-D-glucosamine + G10665
